PANX2: pathway-derived functional interactions
Reactome functional interaction network. Organism: Homo sapiens.

PANX2 is functionally linked, without direction, to [same complex] PANX1.